Complex: YgjK glucosidase complex
Organism: Escherichia coli K-12
Complex Portal accession: CPX-2947
Assembly: Homodimer

Glucoside hydrolase that cleaves the alpha-1,3-glucosidic linkage in nigerose. Has very low activity towards maltooligosaccharides, soluble starch, nigerotriose, kojibiose and trehalose.

Gene Ontology: glucosidase activity (GO:0015926); oligosaccharide catabolic process (GO:0009313); glucosidase complex (GO:1902687)

Components:
- ygjK (Glucosidase YgjK, UniProt P42592), 2 copies

EC: 3.2.1
PDB structures: 3W7W, 3W7X, 3w7u, 3w7t, 3w7s, 3d3i
Evidence: physical interaction evidence used in manual assertion (ECO:0000353); intact:EBI-8542274
References: PMID 18586271